Organisms with evidence: not recorded in this copy
Source: MetaCyc
The source copy stores no step order; order and directions below are inferred from shared metabolites.

Reactions in order:
1. 2 acetyl-CoA + 6 malonyl-CoA + 2 S-adenosyl-L-methionine + 3 H+ => 4-O-demethylbarbatate + 8 coenzyme A + 6 CO2 + 2 S-adenosyl-L-homocysteine + H2O (EC 2.3.1.M106)
   enzyme: 4-O-demethylbarbatate synthase, gene not recorded
2. 4-O-demethylbarbatate + oxygen + a reduced [NADPH-hemoprotein reductase] => proatranorin II + H2O + an oxidized [NADPH-hemoprotein reductase] (EC 1.14.14.-)
   enzyme: atranorin hydroxylase, gene not recorded
3. proatranorin II + oxygen + a reduced [NADPH-hemoprotein reductase] => proatranorin III + 2 H2O + an oxidized [NADPH-hemoprotein reductase] (EC 1.14.14.-)
   enzyme: atranorin hydroxylase, gene not recorded
4. S-adenosyl-L-methionine + proatranorin III => S-adenosyl-L-homocysteine + atranorin (EC 2.1.1.-)
   enzyme: atranorin O-methyltransferase, gene not recorded
5. S-adenosyl-L-methionine + 4-O-demethylbarbatate => S-adenosyl-L-homocysteine + proatranorin I (EC 2.1.1.-)
   enzyme: atranorin O-methyltransferase, gene not recorded
   follows step 1
6. proatranorin I + oxygen + a reduced [NADPH-hemoprotein reductase] => proatranorin IV + H2O + an oxidized [NADPH-hemoprotein reductase] (EC 1.14.14.-)
   enzyme: atranorin hydroxylase, gene not recorded
7. proatranorin IV + oxygen + a reduced [NADPH-hemoprotein reductase] => atranorin + 2 H2O + an oxidized [NADPH-hemoprotein reductase] (EC 1.14.14.-)
   enzyme: atranorin hydroxylase, gene not recorded

This is the pathway atranorin biosynthesis

Identifier: PWY-8327
Pathway class: Polyketide Biosynthesis
Expected taxonomic range: Lecanorineae
